# C1b-C1c:*-C5a:C1a+C5a-C1a+C5a
KEGG reaction class RC00405 (atom-type changes at the reaction centre, the different atoms and the matched atoms)

Substrate-product pairs:
- Propanoyl-CoA / 5-Carboxy-2-methyl-3-oxopentanoyl-CoA
- Propanoyl-CoA / 2-Methylacetoacetyl-CoA
- Propanoyl-CoA / 3alpha,7alpha-Dihydroxy-5beta-24-oxocholestanoyl-CoA
- Propanoyl-CoA / 3alpha,7alpha,12alpha-Trihydroxy-5beta-24-oxocholestanoyl-CoA
- Propanoyl-CoA / 2,6-Dimethyl-5-methylene-3-oxo-heptanoyl-CoA
- Propanoyl-CoA / 3-Oxopristanoyl-CoA

Reactions:
- 5-Carboxy-2-methyl-3-oxopentanoyl-CoA <=> Propanoyl-CoA + Succinyl-CoA (R13488)
- Propanoyl-CoA + Acetyl-CoA <=> CoA + 2-Methylacetoacetyl-CoA (R00927)
- Propanoyl-CoA + Chenodeoxycholoyl-CoA <=> CoA + 3alpha,7alpha-Dihydroxy-5beta-24-oxocholestanoyl-CoA (R04811)
- Propanoyl-CoA + Choloyl-CoA <=> CoA + 3alpha,7alpha,12alpha-Trihydroxy-5beta-24-oxocholestanoyl-CoA (R03719)
- 2,6-Dimethyl-5-methylene-3-oxo-heptanoyl-CoA + CoA <=> 3-Isopropylbut-3-enoyl-CoA + Propanoyl-CoA (R06414)
- 4,8,12-Trimethyltridecanoyl-CoA + Propanoyl-CoA <=> 3-Oxopristanoyl-CoA + CoA (R05330)

Pathways:
- Valine, leucine and isoleucine degradation (rn00280)
- Steroid degradation (rn00984)
- Metabolic pathways (rn01100)
- Biosynthesis of secondary metabolites (rn01110)
- Microbial metabolism in diverse environments (rn01120)

Orthologs:
- acetyl-CoA acyltransferase [EC:2.3.1.16] (K00632)
- acetyl-CoA acyltransferase 2 [EC:2.3.1.16] (K07508)
- acetyl-CoA acyltransferase [EC:2.3.1.16] (K07509)
- acetyl-CoA acyltransferase 1 [EC:2.3.1.16] (K07513)
- sterol carrier protein 2 [EC:2.3.1.176] (K08764)
